Reaction: NHDP + (R)-pantoate = NHDPH + 2-dehydropantoate
Not balanced or not checked.
Compounds:
- NHDP (MNXM163867; sabiorkM:20973)
- (R)-pantoate (MNXM593; chebi:15980), C6H11O4, charge -1, SMILES CC(C)(CO)[C@@H](O)C(=O)[O-]
- NHDPH (MNXM163868; sabiorkM:20974), C21H26N7Na4O17P3, charge 0, SMILES N=C([O-])C1=CN([C@@H]2O[C@H](COP(=O)([O-])OP(=O)(O)OC[C@H]3O[C@@H](N4C=NC5=C(N)N=CN=C54)[C@H](OP(=O)([O-])[O-])[C@@H]3O)[C@@H](O)[C@H]2O)C=CC1.[Na+].[Na+].[Na+].[Na+]
- 2-dehydropantoate (MNXM959; chebi:11561), C6H9O4, charge -1, SMILES CC(C)(CO)C(=O)C(=O)[O-]

The same reaction in each source database:
- SABIO-RK: 2-Dehydropantoate + NHDPH = (R)-Pantoate + NHDP+

Names: 2-dehydropantoate 2-reductase
EC numbers: 1.1.1.169 (2-dehydropantoate 2-reductase)
Source identifiers: SABIO-RK 6879
MetaNetX MNXR133021
